LDB1 (LIM domain binding 1)
Signalling relations curated in SPIKE. Organism: Homo sapiens.

Upstream: ATR regulates (effect not stated) LDB1 by phosphorylation. QIN [Mu 2007, PMID 17478428]
Interacts with: SSBP4 (IP) [PMID 16713569]; LMO4 (IP) [PMID 15231748, 16713569]; SSBP2 (IP) [PMID 16189514, 16713569]; LMO3 (IP) [PMID 16189514, 16713569]; ATXN1 (IP) [PMID 16713569]; CTDSP1 (IP) [PMID 16713569]; RLIM [PMID 11882901]; TOLLIP (IP) [PMID 16713569]